A drug group

## Class
  Anti-inflammatory
  DG01981  Anilide derivative, anti-inflammatory

The drug group described above: Propacetamol
KEGG drug group DG00828

## Members
  D07294  Propacetamol (INN)
  D08434  Propacetamol hydrochloride

## Comment
  ATC code: N02BE05
